Organism: Mus musculus

Ligands in cell-cell communication lists:
Cd48 (CD48 antigen): listed by Baccin 2020, ConnectomeDB2025, LIANA mouse consensus, OmniPath ligrecextra; membrane ligand; curators' verdict: correct; PMID 12356317, 18287277, 26794910, 16189514, 7691954, 23470321
Cd59b (CD59B glycoprotein): listed by LIANA mouse consensus
Ptprc (Receptor-type tyrosine-protein phosphatase C): listed by NicheNet v1; predicted

Receptor: Cd2
Protein name: T-cell surface antigen CD2